Regulon: SO0734 regulon
Species: Shewanella baltica OS155
Database: RegPrecise 3
Regulator family: PadR
Regulator locus tag: Sbal_3696
Regulog: SO0734 - Shewanellaceae
Regulator type: Transcription factor
Regulation mode: repressor
Size: 2 genes in 1 operons
Method: comparative genomics reconstruction; positions are relative to the first gene's start codon

Regulated operons:
- SO0734-SO0735. Site: TTACTGTGTG-(11)-TTGCTGTGTG at -75 (score 10.4). Genes: SO0734 (Sbal_3696): Transcriptional regulator, PadR family; SO0735 (Sbal_3695): hypothetical inner membrane protein.
